Curated chemical-gene interactions, Comparative Toxicogenomics Database
Organism: organism not stated

The compound results in increased activity of protein:
- OPRM1 (PMID 35072756)

Compound: ketobemidone (MeSH C012394)
